CERS3-AS1 (Homo sapiens): relations recorded in Comparative Toxicogenomics Database

CERS3-AS1 is affected by Lactic Acid [PMID 30851411].